Caption: Predicted disease resistance mechanisms involving CsCOMT23, CsCOMT25, and CsCOMT26 in sweet orange. During pathogen infection, cell wall-derived elicitors (CWDEs) activate the phenylpropanoid pathway in chloroplasts, where phenylalanine is converted to cinnamic acid by phenylalanine ammonia-lyase (PAL). Subsequently, cinnamic acid is converted to caffeic acid via catalysis by cinnamic acid 4-hydroxylase (C4H) and coumaric acid 3-hydroxylase (C3H). Key CsCOMT genes (CsCOMT26, CsCOMT23, CsCOMT25) catalyze the methylation of caffeic acid and 5-hydroxyferulic acid, respectively, yielding ferulic acid and sinapic acid. These compounds serve as precursors for lignin synthesis, enhancing sweet orange resistance to P. digitatum by thickening cell walls
Paper: Genome-wide identification, characterization, and expression profile analysis of the caffeic acid O-methyltransferases gene family in sweet orange (Citrus sinensis L.) in response to Penicillium digitatum infection. Jian Wang, et al. BMC Plant Biol. 2026;26(NA). PMC13032634, F10
Pathway figure: Predicted disease resistance mechanisms involving CsCOMT23, CsCOMT25, and CsCOMT26 in sweet orange
